Organism: Homo sapiens

Regulation collected from pathway and interaction resources:
- MECP2 (Methyl-CpG-binding protein 2) activates [this gene product] [SIGNOR; PMID 18511691]
- RBPJ (Recombining binding protein suppressor of hairless) induces transcription of [this gene product] [TFactS; PMID 15979417]

Intercellular roles and location: intracellular

Target: GAMT
Identifier: Q14353
Protein name: Guanidinoacetate N-methyltransferase